# AKAP4 (A-kinase anchoring protein 4)

Organism: Homo sapiens
Source: PhosphoSitePlus regulatory sites

Modified sites with a known effect (1):
- T265 phosphorylation: KERISPRtPASKIAS | domain AKAP_110 | function: intracellular localization | note: localization to Golgi | PMID 27901058

Protein type: Adaptor/scaffold; Cancer Testis Antigen (CTA)
UniProt: Q5JQC9
